Coil (MGI:MGI:104842)
GO-CAM causal activity model. Organism: Mus musculus.

Annotated activities:
- Coil has disulfide oxidoreductase activity [direct assay: PMID 17284516]
- Coil has protein binding; input Coil [physical interaction: PMID 11470819]
- Coil has protein binding; input Nolc1 [physical interaction: PMID 11470819]
Other statements:
- Coil (located in Cajal body) [direct assay: PMID 7768196]
- Coil (located in female germ cell nucleus) [direct assay: PMID 7768196]